preaustinoid A1 (cpd40249) in ModelSEED biochemistry

formula C26H36O7, charge 0; SMILES C=C1[C@@]2(C)C[C@H]3[C@]4(C)CCC(=O)OC(C)(C)[C@H]4CC[C@]3(C)[C@]1(C(=O)OC)C(=O)[C@@](C)(O)C2=O; InChIKey XBLDTXYFLHSWHN-RFMSQVAGSA-N

Synonyms: methyl (5aS,7aS,8R,10S,12R,13aS,13bS)-10-hydroxy-5,5,7a,10,12,13b-hexamethyl-14-methylidene-3,9,11-trioxotetradecahydro-8,12-methanocycloocta[3,4]benzo[1,2-c]oxepine-8(5H)-carboxylate

ChEBI 69026

Formed in:
- O2 + 2 H+ + Donor-H2 + preaustinoid A <=> H2O + Sulfur-Acceptors + preaustinoid A1 (rxn55804)
Consumed in:
- O2 + 2-Oxoglutarate + preaustinoid A1 => H2O + CO2 + Succinate + preaustinoid A2 (rxn55796)
- O2 + 2-Oxoglutarate + preaustinoid A1 => H2O + CO2 + Succinate + berkeleyone B (rxn55808)